Pathway figure: Single-Cell Transcriptome Analysis Reveals Different Immune Signatures in HPV- and HPV + Driven Human Head and Neck Squamous Cell Carcinoma
Paper: Single-Cell Transcriptome Analysis Reveals Different Immune Signatures in HPV- and HPV + Driven Human Head and Neck Squamous Cell Carcinoma. Simin Li, et al. J Immunol Res. 2022;2022:2079389. PMC9507777, F4
Candidate Homo sapiens genes, from OCR of the figure and alias matching: PDC, CD4, MIF, IL6
Candidate Mus musculus genes, from OCR of the figure and alias matching: Pdc, Cd4, Mif, Il6

Caption: Specific signaling events In the signal pathway network. (a)MHC-I signaling pathway network in HNSCC PBMC, TIL, and tonsil. (b) MHC-II signaling pathway network in HNSC PBMC, TIL, and tonsil. (c) MIF signaling pathway network in HNSC PBMC, TIL, and tonsil. (d) IL6 signaling pathway network in HNSCC PBMC, TIL, and tonsil. The edge color is consistent with the sender's source, and the edge weight is proportional to the interaction strength. A thicker edge line indicates a stronger signal. In the circle chart, the size of the circle is proportional to the number of cells in each cell group.
